Biosynthesis of porphyra-334 in Symbiodinium sp. clade A Y106

Organism: Symbiodinium sp. clade A Y106 (NCBI taxon 1563115)
Biosynthetic class: other
Locus: BGNK01000303.1, positions 173000-194000
Annotation: completeness unknown, quality questionable, entry retired (Duplicate of BGC0001678).

Compounds
- porphyra-334: C14H22N2O8, 346.1376 Da; SMILES C[C@H]([C@@H](C(=O)O)N=C1C[C@@](CC(=C1OC)NCC(=O)O)(CO)O)O; database ids pubchem:137225557

Genes, in cluster order
- g150.t1
- g151.t1
- g152.t1
- g153.t1
- g154.t1
- g155.t1
- g156.t1
- g157.t1
- g158.t1. predicted role: biosynthetic, additional
- g159.t1
- g160.t1
- g161.t1
- g162.t1
- g163.t1
- g164.t1
- g165.t1
- g166.t1
- g167.t1
- g168.t1
- g169.t1
- g170.t1
- g171.t1

References: PMID 29898658

See also: BGC0001678